Compound: (1S,2R,4S)-(-)-Bornyl acetate
KEGG compound C09837

[Properties]
  Formula: C12H20O2
  Exact mass: 196.1463
  Mol weight: 196.29

[Classification]
  Lipids > PR  Prenol lipids > PR01 Isoprenoids > PR0102 C10 isoprenoids (monoterpenes) > PR010212 Bicyclic monoterpenoids
  Phytochemical compounds > Terpenoids > Monoterpenoids (C10) > Cyclic monoterpenes

[Cross-references]
  CAS: 5655-61-8
  PubChem: 12025
  ChEBI: 157
  LIPIDMAPS: LMPR0102120014
  KNApSAcK: C00029844
  J-GLOBAL: J108.584K
